Reaction: geranylgeranyl-diphosphate diphosphate-lyase (cyclizing, variediene-forming)
KEGG reaction R13234

[Equation]
Geranylgeranyl diphosphate <=> Variediene + Diphosphate

[Compounds]
Diphosphate (C00013, H4P2O7)
Geranylgeranyl diphosphate (C00353, C20H36O7P2)
Variediene (C22844, C20H32)

[Enzymes]
variediene synthase (EC 4.2.3.218)
